Text mining of the figure suggests these Homo sapiens genes: ZHX2, ARAF, BRAF, RAF1, MAP2K7, MAP2K1, MAP2K2, EPHB2, MAPK1, MAPK3, SQSTM1, GDF10, HSPA5, MAP1LC3B

Caption: A model for Raf/EMK/ERK-mediated regulation of LC3 and SQSTM1. Raf/MEK/ERK activation is sufficient to induce alterations in LC3B and SQSTM1 levels, which is similar to the typical patterns indicating autophagy. Nonetheless, our results suggest that the net steady-state levels of LC3B and SQSTM1 under a Raf/MEK/ERK-activated condition are determined by not only the standard autophagic pathway but also by a regulation at mRNA levels and by an involvement of BiP. This signaling may be important in determining cellular capacity for autophagy under a Raf/MEK/ERK-activated condition.
Paper: Raf/MEK/ERK can regulate cellular levels of LC3B and SQSTM1/p62 at expression levels. Jin-Hwan Kim, et al. Exp Cell Res. ;327(2):340-352. PMC4164593, F6
Pathway figure: A model for Raf/EMK/ERK-mediated regulation of LC3 and SQSTM1
